Functional foods: promising therapeutics for Nigerian Children with sickle cell diseases
Functional foods: promising therapeutics for Nigerian Children with sickle cell diseases. Oladeji John Alabi, et al. Heliyon. 2022 Jun;8(6):e09630. PMC9167986, F4

Hu Mechanism of Action Via the Signaling Pathway: NO: nitric oxide; sGC: soluble guanylyl cyclase; GTP: guanosine triphosphate; cGMP: cyclic guanosine monophosphate; p38 MAPK: p38 mitogen-activated protein kinase; SOX6: SRY-Box Transcription Factor 6; LF1: Kruppel Like Factor 1; T-ALL: T-cell acute lymphoblastic; BCL11A: B-cell CLL/lymphoma 11A. Adapted from [].

Candidate Homo sapiens genes, from OCR of the figure and alias matching: MAPK1, MAPK3, MAPK11, MAPK12, MAPK13, MAPK14, MAPK8, MAPK9, MAPK10, CRK, AIMP2, GRAP2, AHSA1, POLDIP2, PRKG1, SOX6, MIA2, SGCB, GUCY1A2, GUCY1A1, GUCY1B1, GUCY1B2, MTG1
